Organism: Staphylococcus aureus (strain JH1)

Sub-pathway: D-ribose 5-phosphate from beta-D-ribopyranose
Step 1 of 2: D-ribose pyranase, gene rbsD (SaurJH1_0260), UniProt A6TY54, EC 5.4.99.62
  beta-D-ribopyranose = beta-D-ribofuranose [RHEA:25432]
  Location: Cytoplasm
  Evidence for the pathway: by sequence model

Pathway: D-ribose degradation (carbohydrate metabolism) in Staphylococcus aureus (strain JH1).
